Curated chemical-gene interactions, Comparative Toxicogenomics Database
Organism: Homo sapiens

The compound results in increased expression of protein:
- IFNG, IL2RA, VDR (PMID 15879110)
- FGF9 (PMID 14704367)

The compound results in decreased expression of protein:
- CCR5 (PMID 11994442)

The compound results in increased expression of mRNA:
- FGF9 (PMID 14704367)

The compound results in decreased activity of protein:
- MVK (PMID 9392419)

Interactions in context:
- [Zoledronic Acid results in decreased activity of FDPS protein] which results in increased abundance of the compound (PMID 19699819)
- Calcitriol inhibits the reaction [the compound results in increased expression of IFNG protein] (PMID 15879110)
- Calcitriol inhibits the reaction [the compound results in increased expression of IL2RA protein] (PMID 15879110)
- the compound inhibits the reaction [MVK protein results in increased hydrolysis of Adenosine Triphosphate] (PMID 9392419)
- the compound inhibits the reaction [MVK protein results in increased phosphorylation of Mevalonic Acid] (PMID 9392419)
- the compound inhibits the reaction [Camphor results in increased activity of TRPV3 protein] (PMID 21353389)
- 2-(2-amino-3-methoxyphenyl)-4H-1-benzopyran-4-one inhibits the reaction [the compound results in increased expression of VDR protein] (PMID 15879110)
- Go 6976 inhibits the reaction [the compound results in increased expression of VDR protein] (PMID 15879110)
- U 0126 inhibits the reaction [the compound results in increased expression of VDR protein] (PMID 15879110)

Effects on cell and tissue processes:
- the compound inhibits the reaction [2-aminoethoxydiphenyl borate results in increased positive regulation of calcium ion import across plasma membrane], in Podocytes, Cell Line (PMID 28945920)

Compound: isopentenyl pyrophosphate (MeSH C004809)
